Curated chemical-gene interactions, Comparative Toxicogenomics Database
Organism: Mus musculus

Effects on cell and tissue processes:
- [Dietary Fats affects amino acid biosynthetic process] which results in decreased abundance of the compound, in Serum (PMID 33070067)
- [penconazole affects amino acid biosynthetic process] which results in decreased abundance of the compound, in Liver (PMID 31733957)
- [Benzene affects amino acid metabolic process] which results in decreased abundance of the compound, in Serum (PMID 38866309)
- [Dextran Sulfate affects amino acid metabolic process] which results in increased abundance of the compound, in Colon (PMID 37385329)
- [Doxorubicin affects amino acid metabolic process] which results in decreased abundance of the compound, in Heart (PMID 36100043)
- IGF2BP1 protein inhibits the reaction [[Benzene affects amino acid metabolic process] which results in decreased abundance of the compound], in Serum (PMID 38866309)
- Metformin inhibits the reaction [[[sodium arsenate results in increased abundance of Arsenic] which affects amino acid metabolic process] which results in decreased abundance of the compound], in Plasma (PMID 37759824)
- Resveratrol inhibits the reaction [[[sodium arsenate results in increased abundance of Arsenic] which affects amino acid metabolic process] which results in decreased abundance of the compound], in Plasma (PMID 37759824)
- [[sodium arsenate results in increased abundance of Arsenic] which affects amino acid metabolic process] which affects the abundance of the compound, in Serum (PMID 37759824)
- [[sodium arsenate results in increased abundance of Arsenic] which affects amino acid metabolic process] which results in decreased abundance of the compound, in Plasma (PMID 37759824)
- [bisphenol AF affects cellular response to xenobiotic stimulus] which results in increased abundance of the compound, in Liver (PMID 30145421)
- [bisphenol S affects cellular response to xenobiotic stimulus] which results in increased abundance of the compound, in Liver (PMID 30145421)
- [decabromodiphenyl ethane affects isoleucine metabolic process] which results in increased abundance of the compound, in Liver (PMID 35817173)
- [Endosulfan affects isoleucine metabolic process] which results in decreased abundance of the compound, in Testis (PMID 30502743)

Compound: Isoleucine (MeSH D007532)
